regulation of transcriptional activity by pml
Signed pathway graph from BioCarta. Organism: Homo sapiens.

- PML activates or gives rise to (+) UBE2I; PML/SUMO1
- SUMO1/Ubc9 activates or gives rise to (+) UBE2I; PML/SUMO1
- CREBBP activates or gives rise to (+) PML/sp100/SUMO1/p53(+1)
- PML/sp100/DAXX is a complex of DAXX, PML/sp100
- PML/sp100/DAXX promotes (+) negative regulation of cell proliferation (process)
- RB1 activates or gives rise to (+) RB1
- PML/sp100/RB is a complex of RB1, PML/sp100
- PML/sp100/RB promotes (+) negative regulation of cell proliferation (process)
- SIRT1 activates or gives rise to (+) TP53
- PML/sp100/SUMO1/p53(+1) promotes (+) negative regulation of cell proliferation (process)
- TP53 is released or formed from PML/sp100/SUMO1/p53(+1)
- TP53 activates or gives rise to (+) TP53
- TP53 promotes (+) negative regulation of cell proliferation (process)
- PML/sp100/SUMO1 is a complex of PRAM1, CMV-IE1, HSV-ICP0, SP100, PML/SUMO1, PML/sp100/SUMO1/p53(+1)
- PML/sp100/SUMO1/p53 is a complex of TP53, PML/sp100/SUMO1
- PML/sp100/SUMO1/p53 activates or gives rise to (+) PML/sp100/SUMO1/p53(+1)

Genes (10): CREBBP, DAXX, PML, PRAM1, RB1, SIRT1, SP100, SUMO1, TP53, UBE2I